Chorismate biosynthesis in Carboxydothermus hydrogenoformans (strain ATCC BAA-161 / DSM 6008 / Z-2901)

Class: Metabolic intermediate biosynthesis

Sub-pathway: chorismate from D-erythrose 4-phosphate and phosphoenolpyruvate
Step 3 of 7: 3-dehydroquinate dehydratase, gene aroQ (CHY_1874), UniProt Q3AAZ0, EC 4.2.1.10
  3-dehydroquinate = 3-dehydroshikimate + H2O [RHEA:21096]
  Evidence for the pathway: by sequence model
Step 4 of 7: Shikimate dehydrogenase (NADP(+)), gene aroE (CHY_0623), UniProt Q3AEF5, EC 1.1.1.25
  shikimate + NADP(+) = 3-dehydroshikimate + NADPH + H(+) [RHEA:17737]
  Evidence for the pathway: by sequence model
Step 6 of 7: 3-phosphoshikimate 1-carboxyvinyltransferase, gene aroA (CHY_1928), UniProt Q3AAT7, EC 2.5.1.19
  3-phosphoshikimate + phosphoenolpyruvate => 5-O-(1-carboxyvinyl)-3-phosphoshikimate + phosphate [RHEA:21256]
  Location: Cytoplasm
  Function: Catalyzes the transfer of the enolpyruvyl moiety of phosphoenolpyruvate (PEP) to the 5-hydroxyl of shikimate-3-phosphate (S3P) to produce enolpyruvyl shikimate-3-phosphate and inorganic phosphate.
  Evidence for the pathway: by sequence model
Step 7 of 7: Chorismate synthase, gene aroC (CHY_0624), UniProt Q3AEF4, EC 4.2.3.5
  5-O-(1-carboxyvinyl)-3-phosphoshikimate = chorismate + phosphate [RHEA:21020]
  Cofactors: FMNH2
  Function: Catalyzes the anti-1,4-elimination of the C-3 phosphate and the C-6 proR hydrogen from 5-enolpyruvylshikimate-3-phosphate (EPSP) to yield chorismate, which is the branch point compound that serves as the starting substrate for the three terminal pathways of aromatic amino acid biosynthesis. This reaction introduces a second double bond into the aromatic ring system.
  Evidence for the pathway: by sequence model
